Drug: Bethanechol chloride (JP18/USP)
KEGG drug D01000
Also called: Urecholine (TN)

Properties:
Formula: C7H17N2O2. Cl
Exact mass: 196.0979
Mol weight: 196.67

Efficacy:
Prokinetic, Muscarinic acetylcholine receptor agonist

Targets:
muscarinic cholinergic receptor agonist [HSA:1128 1129 1131 1132
1133]

Pathways of the targets:
Neuroactive ligand-receptor interaction (hsa04080)
Cholinergic synapse (hsa04725)
Gastric acid secretion (hsa04971)

Interactions:
Drug interaction

Class:
Neuropsychiatric agent
DG01490  Muscarinic cholinergic receptor agonist
DG01719  Parasympathomimetic agent

Products:
BETHANECHOL CHLORIDE (American Health Packaging), BETHANECHOL CHLORIDE (Amneal Pharmaceuticals LLC), BETHANECHOL CHLORIDE (Amneal Pharmaceuticals of New York LLC), BETHANECHOL CHLORIDE (Bryant Ranch Prepack), BETHANECHOL CHLORIDE (Bryant Ranch Prepack), BETHANECHOL CHLORIDE (Bryant Ranch Prepack), BETHANECHOL CHLORIDE (Bryant Ranch Prepack), BETHANECHOL CHLORIDE (Bryant Ranch Prepack), BETHANECHOL CHLORIDE (Chartwell RX), BETHANECHOL CHLORIDE (Lannett Company), BETHANECHOL CHLORIDE (Upsher-Smith Laboratories)

Classification:
Anatomical Therapeutic Chemical (ATC) classification > N NERVOUS SYSTEM > N07 OTHER NERVOUS SYSTEM DRUGS > N07A PARASYMPATHOMIMETICS > N07AB Choline esters > N07AB02 Bethanechol
USP drug classification > Genitourinary Agents > Genitourinary Agents, Other > Bethanechol
Therapeutic category of drugs in Japan > 1  Agents affecting nervous system and sensory organs > 12  Agents affecting peripheral nervous system > 123  Autonomic nervous system agents > 1231  Quaternary ammoniums
Risk category of Japanese OTC drugs > Designated second-class OTC drugs > Inorganic and organic chemicals > Bethanechol
Risk category of Japanese OTC drugs > Second-class OTC drugs > Inorganic and organic chemicals > Bethanechol chloride
Drug groups > Neuropsychiatric agent > DG01490  Muscarinic cholinergic receptor agonist > DG00991  Bethanechol
Drug groups > Neuropsychiatric agent > DG01719  Parasympathomimetic agent > DG00991  Bethanechol
Target-based classification of drugs > G Protein-coupled receptors > Rhodopsin family > Acetylcholine (muscarinic) > CHRM
Drugs listed in the Japanese Pharmacopoeia > Chemicals

Comment:
Quaternary ammonium compound
Same as: C08202
Therapeutic category: 1231
ATC code: N07AB02
Chemical structure group: DG00991
Product (DG00991): D01000<JP/US>

Cross-references:
CAS: 590-63-6
PubChem: 7848063
ChEBI: 3085
LigandBox: D01000
NIKKAJI: J277.869F
